# ZBTB46 (zinc finger and BTB domain containing 46)

Organism: Homo sapiens
Source: OmniPath curated transcription factor targets

Targets, with the resources that list them (3):
- LIF (LIF interleukin 6 family cytokine): SIGNOR; PMID 30962287
- PCK1 (phosphoenolpyruvate carboxykinase 1): SIGNOR; PMID 30962287
- PTGS1 (prostaglandin-endoperoxide synthase 1): SIGNOR; PMID 30312731
